Organism: Shigella sonnei (strain Ss046)

Member: Undecaprenyl phosphate-alpha-4-amino-4-deoxy-L-arabinose arabinosyl transferase, gene arnT (SSON_2318), UniProt Q3YZU9, EC 2.4.2.43
  4-amino-4-deoxy-alpha-L-arabinopyranosyl di-trans,octa-cis-undecaprenyl phosphate + lipid IVA = lipid IIA + di-trans,octa-cis-undecaprenyl phosphate.
  Location: Cell inner membrane; Multi-pass membrane protein
  Evidence for the pathway: by sequence model

Pathway: 4-amino-4-deoxy-beta-L-arabinose-lipid A biosynthesis (lipopolysaccharide metabolism) in Shigella sonnei (strain Ss046).
